# HutC - Sphingomonadales

Organism: Sphingomonadales
Source: RegPrecise 3
Regulator type: Transcription factor
Regulation mode: repressor
Genomes: Sphingopyxis alaskensis RB2256 (9 genes); Sphingomonas wittichii RW1 (7 genes)
Most common sites: ATTATGTCTAGACATAAT, GACCTGTATATACATTTG, ATAATGTATAGACATTAT, ATAATGTCTATACATTAT

Regulated gene orthologs, most conserved first:
- hutI (Imidazolonepropionase (EC 3.5.2.7)): 2 of 2 genomes (Sala_1688, Swit_4633)
- hutH (Histidine ammonia-lyase (EC 4.3.1.3)): 2 of 2 genomes (Sala_1689, Swit_4632)
- hutG (N-formylglutamate deformylase (EC 3.5.1.68)): 2 of 2 genomes (Sala_1690, Swit_4631)
- hutU (Urocanate hydratase (EC 4.2.1.49)): 2 of 2 genomes (Sala_1691, Swit_4630)
- hutF (Formiminoglutamic iminohydrolase (EC 3.5.3.13)): 2 of 2 genomes (Sala_1687, Swit_4634)
- hutC (Histidine utilization repressor, GntR family): 2 of 2 genomes (Sala_1686, Swit_4635)
- omp (TonB-dependent receptor): 1 of 2 genomes (Sala_2411)
- Caul_2357 (Optional hypothetical component of omp transporter): 1 of 2 genomes (Sala_2410)
- hutD (Conserved hypothetical protein related to histidine degradation): 1 of 2 genomes (Swit_4629)

Biological process: Histidine utilization
Effector: cis-Urocanic acid
Regulator family: GntR/Others
